# HCFC1 (host cell factor C1)

Organism: Homo sapiens
Source: PhosphoSitePlus regulatory sites

Modified sites with a known effect (2):
- K1807 ubiquitylation: PPSKAPMkKENQWFD | function: protein stabilization | process: cell cycle regulation; cell growth, induced | PMID 19188440
- K1808 ubiquitylation: PSKAPMKkENQWFDV | function: protein stabilization | process: cell cycle regulation; cell growth, induced | PMID 19188440

Protein type: Transcription, coactivator/corepressor
UniProt: P51610
